González-Domenech2012_MetabolicNetwork_iCG238 (BioModels MODEL1110130000): Cofactor and Prosthetic Group Biosynthesis
Organism: Blattabacterium cuenoti
60 reactions and 44 genes.

- chorismate_C10H8O6 + L-Glutamine_C5H10N2O3 -> 4-amino-4-deoxychorismate + L-Glutamate_C5H8NO4 in the cytosol. _4-amino-4-deoxychorismate synthase (EC 2.6.1.85), encoded by (BLBBGE_421) and (BLBBGE_422).
- 4-amino-4-deoxychorismate <-> 4-Aminobenzoate + H+_H + Pyruvate_C3H3O3 in the cytosol. _4-aminobenzoate synthase (EC 4.1.3.38), encoded by BLBBGE_455.
- 4-Aminobenzoate + 6-hydroxymethyl-dihydropterin pyrophosphate_C7H8N5O8P2 -> Dihydropteroate_C14H13N6O3 + H+_H + Diphosphate_HO7P2 in the cytosol. dihydropteroate synthase (EC 2.5.1.15), encoded by BLBBGE_102.
- ATP_C10H12N5O13P3 + Dihydropteroate_C14H13N6O3 + L-Glutamate_C5H8NO4 -> ADP_C10H12N5O10P2 + 7,8-Dihydrofolate + Phosphate_HO4P in the cytosol. dihydrofolate synthase (EC 6.3.2.12), encoded by BLBBGE_182.
- 7,8-Dihydrofolate + H+_H + Nicotinamide adenine dinucleotide phosphate - reduced_C21H26N7O17P3 <-> Nicotinamide adenine dinucleotide phosphate_C21H25N7O17P3 + 5,6,7,8-Tetrahydrofolate in the cytosol. dihydrofolate reductase (EC 1.5.1.3), encoded by BLBBGE_449.
- 5-Amino-6-(5'-phosphoribosylamino)uracil + H+_H + Nicotinamide adenine dinucleotide phosphate - reduced_C21H26N7O17P3 -> 5-Amino-6-(5'-phosphoribitylamino)uracil + Nicotinamide adenine dinucleotide phosphate_C21H25N7O17P3 in the cytosol. _5-amino-6-(5-phosphoribosylamino)uracil reductase (EC 1.1.1.193), encoded by BLBBGE_143.
- 5-Amino-6-(5'-phosphoribitylamino)uracil + H2O_H2O -> 4-(1-D-Ribitylamino)-5-aminouracil + Phosphate_HO4P in the cytosol. pyrimidine phosphatase (EC 3.1.3.-, 3.1.3.104), no gene assigned.
- 4-(1-D-Ribitylamino)-5-aminouracil + 3,4-dihydroxy-2-butanone 4-phosphate_C4H7O6P -> 6,7-Dimethyl-8-(1-D-ribityl)lumazine + 2 H2O_H2O + Phosphate_HO4P in the cytosol. riboflavin synthase (EC 2.5.1.9), encoded by BLBBGE_076.
- 2 6,7-Dimethyl-8-(1-D-ribityl)lumazine -> 4-(1-D-Ribitylamino)-5-aminouracil + Riboflavin_C17H20N4O6 in the cytosol. riboflavin synthase (EC 2.5.1.9), encoded by BLBBGE_547.
- ATP_C10H12N5O13P3 + Riboflavin_C17H20N4O6 -> ADP_C10H12N5O10P2 + FMN_C17H19N4O9P + H+_H in the cytosol. riboflavin kinase (EC 2.7.1.26), encoded by BLBBGE_072.
- ATP_C10H12N5O13P3 + FMN_C17H19N4O9P + H+_H -> Flavin adenine dinucleotide oxidized_C27H31N9O15P2 + Diphosphate_HO7P2 in the cytosol. FMN adenylyltransferase (EC 2.7.7.2), encoded by BLBBGE_072.
- 2,5-Diamino-6-(ribosylamino)-4-(3H)-pyrimidinone 5'-phosphate_C9H14N5O8P + H+_H + H2O_H2O -> 5-Amino-6-(5'-phosphoribosylamino)uracil + Ammonium_H4N in the cytosol. diaminohydroxyphosphoribosylaminopryrimidine deaminase (25drapp) (EC 3.5.4.26), encoded by BLBBGE_143.
- ATP_C10H12N5O13P3 + Deamino-NAD+_C21H24N6O15P2 + Ammonium_H4N -> AMP_C10H12N5O7P + H+_H + Nicotinamide adenine dinucleotide_C21H26N7O14P2 + Diphosphate_HO7P2 in the cytosol. NAD synthase (nh3) (EC 6.3.1.5), encoded by BLBBGE_571.
- Glyceraldehyde 3-phosphate_C3H5O6P + H+_H + Pyruvate_C3H3O3 -> CO2_CO2 + 1-deoxy-D-xylulose 5-phosphate_C5H9O7P in the cytosol. _1-deoxy-D-xylulose 5-phosphate synthase (EC 2.2.1.7), no gene assigned.
- 1-deoxy-D-xylulose 5-phosphate_C5H9O7P + Nicotinamide adenine dinucleotide_C21H26N7O14P2 + O-Phospho-4-hydroxy-L-threonine_C4H8NO7P -> CO2_CO2 + H+_H + 2 H2O_H2O + Nicotinamide adenine dinucleotide - reduced_C21H27N7O14P2 + Pyridoxine 5'-phosphate_C8H10NO6P + Phosphate_HO4P in the cytosol. Pyridoxine 5'-phosphate synthase, encoded by BLBBGE_015 and BLBBGE_075.
- H2O_H2O + O-Phospho-4-hydroxy-L-threonine_C4H8NO7P -> 4-Hydroxy-L-threonine + Phosphate_HO4P in the cytosol. _4-Hydroxy-L-threonine synthase (EC 4.2.3, 4.2.3.1), encoded by BLBBGE_499.
- Dihydroneopterin monophosphate_C9H12N5O7P + H2O_H2O -> Dihydroneopterin_C9H13N5O4 + Phosphate_HO4P in the cytosol. Dihydroneopterin monophosphate dephosphorylase (EC 3.6.1, 3.6.1.-), no gene assigned.
- Dihydroneopterin_C9H13N5O4 <-> 6-hydroxymethyl dihydropterin_C7H9N5O2 + Glycolaldehyde_C2H4O2 in the cytosol. dihydroneopterin aldolase, encoded by BLBBGE_292.
- 6-hydroxymethyl dihydropterin_C7H9N5O2 + ATP_C10H12N5O13P3 -> 6-hydroxymethyl-dihydropterin pyrophosphate_C7H8N5O8P2 + AMP_C10H12N5O7P + H+_H in the cytosol. _6-hydroxymethyl-dihydropterin pyrophosphokinase (EC 2.7.6.3), encoded by BLBBGE_627.
- D-Erythrose 4-phosphate_C4H7O7P + H2O_H2O + Nicotinamide adenine dinucleotide_C21H26N7O14P2 <-> 4-Phospho-D-erythronate + 2 H+_H + Nicotinamide adenine dinucleotide - reduced_C21H27N7O14P2 in the cytosol. Erythrose 4-phosphate dehydrogenase (EC 1.2.1.72), encoded by BLBBGE_043.
- 4-Phospho-D-erythronate + Nicotinamide adenine dinucleotide_C21H26N7O14P2 <-> H+_H + Nicotinamide adenine dinucleotide - reduced_C21H27N7O14P2 + 2-Oxo-3-hydroxy-4-phosphobutanoate in the cytosol. Erythronate 4-phosphate (4per) dehydrogenase (EC 1.1.1.290), no gene assigned.
- ATP_C10H12N5O13P3 + H+_H + NMN_C11H14N2O8P -> Nicotinamide adenine dinucleotide_C21H26N7O14P2 + Diphosphate_HO7P2 in the cytosol. nicotinamide-nucleotide adenylyltransferase (EC 2.7.7.1), encoded by BLBBGE_327.
- ATP_C10H12N5O13P3 + H+_H + Nicotinate D-ribonucleotide_C11H12NO9P -> Deamino-NAD+_C21H24N6O15P2 + Diphosphate_HO7P2 in the cytosol. nicotinate-nucleotide adenylyltransferase (EC 2.7.7.18), encoded by BLBBGE_327.
- 2-Oxoglutarate + H+_H + Thiamine diphosphate_C12H16N4O7P2S -> CO2_CO2 + Succinate semialdehyde-thiamin diphosphate anion_C16H21N4O10P2S in the cytosol. _2-oxoglutarate decarboxylase (EC 4.1.1.71), encoded by BLBBGE_056.
- Isochorismate_C10H8O6 + Succinate semialdehyde-thiamin diphosphate anion_C16H21N4O10P2S -> 2-Succinyl-6-hydroxy-2,4-cyclohexadiene-1-carboxylate + Pyruvate_C3H3O3 + Thiamine diphosphate_C12H16N4O7P2S in the cytosol. _2-succinyl-6-hydroxy-2,4-cyclohexadiene 1-carboxylate synthase, encoded by BLBBGE_056.
- 2-Succinyl-6-hydroxy-2,4-cyclohexadiene-1-carboxylate -> H2O_H2O + o-Succinylbenzoate_C11H8O5 in the cytosol. O-succinylbenzoate-CoA synthase (EC 4.2.1.113), encoded by BLBBGE_270.
- 2-Amino-4-hydroxy-6-(erythro-1,2,3-trihydroxypropyl)dihydropteridine triphosphate_C9H12N5O13P3 + H2O_H2O -> Dihydroneopterin monophosphate_C9H12N5O7P + H+_H + Diphosphate_HO7P2 in the cytosol. Dihydroneopterin triphosphate pyrophosphatase (EC 3.6.1.67), encoded by BLBBGE_190.
- N-((R)-4-Phosphopantothenoyl)-L-cysteine_C12H20N2O9PS + H+_H -> CO2_CO2 + Pantetheine 4'-phosphate_C11H21N2O7PS in the cytosol. phosphopantothenoylcysteine decarboxylase (EC 4.1.1.36), no gene assigned.
- ATP_C10H12N5O13P3 + H+_H + Pantetheine 4'-phosphate_C11H21N2O7PS -> Dephospho-CoA_C21H33N7O13P2S + Diphosphate_HO7P2 in the cytosol. pantetheine-phosphate adenylyltransferase (EC 2.7.7.3), encoded by BLBBGE_286.
- ATP_C10H12N5O13P3 + Dephospho-CoA_C21H33N7O13P2S -> ADP_C10H12N5O10P2 + Coenzyme A_C21H32N7O16P3S + H+_H in the cytosol. dephospho-CoA kinase (EC 2.7.1.24), encoded by BLBBGE_196.
- apoprotein [acyl carrier protein]_RHO + Coenzyme A_C21H32N7O16P3S -> acyl carrier protein_C11H21N2O7PRS + H+_H + Adenosine 3',5'-bisphosphate_C10H11N5O10P2 in the cytosol. acyl-carrier protein synthase (EC 2.7.8.7), encoded by BLBBGE_379.
- Isochorismate_C10H8O6 + 2-Oxoglutarate + 2 H+_H -> CO2_CO2 + 5-enolpyruvoyl-6-hydroxy-2-succinyl-3-cyclohexene-1-carboxylate in the cytosol. _2-succinyl-5-enolpyruvyl-6-hydroxy-3-cyclohexene-1-carboxylate synthase (EC 4.1.1.71), encoded by BLBBGE_056.
- 5-enolpyruvoyl-6-hydroxy-2-succinyl-3-cyclohexene-1-carboxylate -> 2-Succinyl-6-hydroxy-2,4-cyclohexadiene-1-carboxylate + Pyruvate_C3H3O3 in the cytosol. _2-succinyl-6-hydroxy-2,4-cyclohexadiene 1-carboxylate synthase, encoded by BLBBGE_131.
- ATP_C10H12N5O13P3 + Coenzyme A_C21H32N7O16P3S + o-Succinylbenzoate_C11H8O5 -> AMP_C10H12N5O7P + Diphosphate_HO7P2 + O-Succinylbenzoyl-CoA_C32H39N7O20P3S in the cytosol. o-succinylbenzoate-CoA ligase (EC 6.2.1.26), encoded by BLBBGE_271.
- O-Succinylbenzoyl-CoA_C32H39N7O20P3S -> Coenzyme A_C21H32N7O16P3S + 1,4-Dihydroxy-2-naphthoate in the cytosol. naphthoate synthase (EC 4.1.3.36), encoded by BLBBGE_267.
- 1,4-Dihydroxy-2-naphthoate + all-trans-Octaprenyl diphosphate_C40H65O7P2 -> 2-Demethylmenaquinone 8_C50H70O2 + CO2_CO2 + H+_H + Diphosphate_HO7P2 in the cytosol. _1,4-dihydroxy-2-naphthoate octaprenyltransferase, encoded by BLBBGE_268.
- GTP_C10H12N5O14P3 + H2O_H2O -> 2-Amino-4-hydroxy-6-(erythro-1,2,3-trihydroxypropyl)dihydropteridine triphosphate_C9H12N5O13P3 + Formate_CH1O2 in the cytosol. GTP cyclohydrolase I (EC 3.5.4.16), encoded by BLBBGE_570.
- GTP_C10H12N5O14P3 + 3 H2O_H2O -> 2,5-Diamino-6-(ribosylamino)-4-(3H)-pyrimidinone 5'-phosphate_C9H14N5O8P + Formate_CH1O2 + 2 H+_H + Diphosphate_HO7P2 in the cytosol. GTP cyclohydrolase II (25drapp) (EC 3.5.4.25), encoded by BLBBGE_323.
- H2O_H2O + 4 Porphobilinogen_C10H13N2O4 -> Hydroxymethylbilane_C40H38N4O17 + 4 Ammonium_H4N in the cytosol. hydroxymethylbilane synthase (EC 4.3.1.8), encoded by BLBBGE_573.
- Hydroxymethylbilane_C40H38N4O17 -> H2O_H2O + Uroporphyrinogen III_C40H36N4O16 in the cytosol. uroporphyrinogen-III synthase (EC 4.2.1.75), encoded by (BLBBGE_290) or (BLBBGE_576).
- H2O_H2O + Nicotinamide adenine dinucleotide_C21H26N7O14P2 -> AMP_C10H12N5O7P + 2 H+_H + NMN_C11H14N2O8P in the cytosol. NAD diphosphatase (EC 3.6.1.22), encoded by BLBBGE_333.
- ATP_C10H12N5O13P3 + H2O_H2O + Nicotinate_C6H4NO2 + 5-Phospho-alpha-D-ribose 1-diphosphate_C5H8O14P3 -> ADP_C10H12N5O10P2 + Nicotinate D-ribonucleotide_C11H12NO9P + Phosphate_HO4P + Diphosphate_HO7P2 in the cytosol. nicotinic acid mononucleotide pyrophosphorylase (EC 2.4.2.11), encoded by BLBBGE_208.
- H2O_H2O + O2_O2 + Pyridoxamine 5'-phosphate_C8H12N2O5P -> Hydrogen peroxide_H2O2 + Ammonium_H4N + Pyridoxal 5'-phosphate_C8H8NO6P in the cytosol. pyridoxamine 5'-phosphate oxidase (EC 1.4.3.5), encoded by BLBBGE_050.
- L-Alanine_C3H7NO2 + Pyridoxal 5'-phosphate_C8H8NO6P -> Pyridoxamine 5'-phosphate_C8H12N2O5P + Pyruvate_C3H3O3 in the cytosol. alanine transaminase, no gene assigned.
- H2O_H2O + Pyridoxal 5'-phosphate_C8H8NO6P -> Phosphate_HO4P + Pyridoxal_C8H9NO3 in the cytosol. Pyridoxal 5-phosphate phosphatase (EC 3.1.3.74), no gene assigned.
- ATP_C10H12N5O13P3 + Pyridoxal_C8H9NO3 -> ADP_C10H12N5O10P2 + H+_H + Pyridoxal 5'-phosphate_C8H8NO6P in the cytosol. pyridoxal kinase (EC 2.7.1.35), no gene assigned.
- L-Glutamate_C5H8NO4 + 2-Oxo-3-hydroxy-4-phosphobutanoate <-> 2-Oxoglutarate + O-Phospho-4-hydroxy-L-threonine_C4H8NO7P in the cytosol. O-Phospho-4-hydroxy-L-threonine:2-oxoglutarate aminotransferase (EC 2.6.1.52), encoded by (BLBBGE_428) or (BLBBGE_144).
- O2_O2 + Pyridoxine 5'-phosphate_C8H10NO6P -> Hydrogen peroxide_H2O2 + Pyridoxal 5'-phosphate_C8H8NO6P in the cytosol. pyridoxine 5'-phosphate oxidase (EC 1.4.3.5), encoded by BLBBGE_050.
- 2-Demethylmenaquinol 8_C50H72O2 + S-Adenosyl-L-methionine_C15H23N6O5S -> S-Adenosyl-L-homocysteine_C14H20N6O5S + H+_H + Menaquinol 8_C51H74O2 in the cytosol. S-adenosylmethione:2-demthylmenaquinole methyltransferase (menaquinone 8) (EC 2.1.1.163), encoded by BLBBGE_110.
- D-Ribulose 5-phosphate_C5H9O8P -> 3,4-dihydroxy-2-butanone 4-phosphate_C4H7O6P + Formate_CH1O2 + H+_H in the cytosol. _3,4-Dihydroxy-2-butanone-4-phosphate synthase (EC 4.1.99.12), encoded by BLBBGE_323.
- chorismate_C10H8O6 -> Isochorismate_C10H8O6 in the cytosol. Isochorismate Synthase, encoded by BLBBGE_192.
- Isopentenyl diphosphate_C5H9O7P2 <-> Dimethylallyl diphosphate_C5H9O7P2 in the cytosol. isopentenyl-diphosphate D-isomerase (EC 5.3.3.2), encoded by BLBBGE_190.
- Dimethylallyl diphosphate_C5H9O7P2 + Isopentenyl diphosphate_C5H9O7P2 -> Geranyl diphosphate_C10H17O7P2 + Diphosphate_HO7P2 in the cytosol. dimethylallyltranstransferase (EC 2.5.1.1), no gene assigned.
- Geranyl diphosphate_C10H17O7P2 + Isopentenyl diphosphate_C5H9O7P2 -> Farnesyl diphosphate_C15H25O7P2 + Diphosphate_HO7P2 in the cytosol. geranyltranstransferase (EC 2.5.1.10), no gene assigned.
- Farnesyl diphosphate_C15H25O7P2 + 5 Isopentenyl diphosphate_C5H9O7P2 -> all-trans-Octaprenyl diphosphate_C40H65O7P2 + 5 Diphosphate_HO7P2 in the cytosol. Octaprenyl pyrophosphate synthase (EC 2.5.1.90), encoded by BLBBGE_303.
- Farnesyl diphosphate_C15H25O7P2 + 8 Isopentenyl diphosphate_C5H9O7P2 -> 8 Diphosphate_HO7P2 + Undecaprenyl diphosphate_C55H89O7P2 in the cytosol. Undecaprenyl diphosphate synthase (EC 2.5.1, 2.5.1.31, 2.5.1.), encoded by BLBBGE_087.
- ATP_C10H12N5O13P3 + Nicotinamide adenine dinucleotide_C21H26N7O14P2 -> ADP_C10H12N5O10P2 + H+_H + Nicotinamide adenine dinucleotide phosphate_C21H25N7O17P3 in the cytosol. NAD kinase (EC 2.7.1.23), encoded by BLBBGE_086.
- 2-Octaprenyl-6-methoxy-1,4-benzoquinol + S-Adenosyl-L-methionine_C15H23N6O5S -> 2-Octaprenyl-3-methyl-6-methoxy- 1,4-benzoquinol_C48H74O3 + S-Adenosyl-L-homocysteine_C14H20N6O5S + H+_H in the cytosol. _2-Octaprenyl-6-methoxy-benzoquinol methylase (EC 2.1.1.201), encoded by BLBBGE_110.
- ATP_C10H12N5O13P3 + (R)-Pantothenate_C9H16NO5 -> D-4'-Phosphopantothenate_C9H15NO8P + ADP_C10H12N5O10P2 + H+_H in the cytosol. pantothenate kinase (EC 2.7.1.33), encoded by BLBBGE_132.
- D-4'-Phosphopantothenate_C9H15NO8P + CTP_C9H12N3O14P3 + L-Cysteine_C3H7NO2S -> N-((R)-4-Phosphopantothenoyl)-L-cysteine_C12H20N2O9PS + CMP_C9H12N3O8P + H+_H + Diphosphate_HO7P2 in the cytosol. phosphopantothenate-cysteine ligase (EC 6.3.2.5), no gene assigned.